caffeine degradation V (bacteria, via trimethylurate) (MetaCyc pathway; reactions matched in BKMS-react)

- caffeine dehydrogenase (EC 1.17.5.2): caffeine + ubiquinone + H2O = 1,3,7-trimethylurate + ubiquinol
   note: natural substrates
   ids: KEGG R07980; MetaCyc RXN-11523; BRENDA BR49384
- no enzyme assigned: caffeine + dioxygen + H2O = 1,3,7-trimethylurate + hydrogen peroxide
   note: natural substrates
   ids: MetaCyc RXN-11522
- 1,3,7-trimethyluric acid 5-monooxygenase (EC 1.14.13.212): 1,3,7-Trimethyluric acid + NADH + H+ + Oxygen <=> 1,3,7-Trimethyl-5-hydroxyisourate + NAD+ + H2O
   note: natural substrates
   ids: MetaCyc RXN-15454; BRENDA BR51572
-  (EC 3.5.2): 1,3,7-trimethyl-5-hydroxyisourate + H2O = 3,6,8-trimethyl-2-oxo-4-hydroxy-4-carboxy-5-ureidoimidazoline + H+
   note: This reaction has been proposed to occur either spontaneously, or by enzyme catalysis |CITS: [22609920]|.; natural substrates
   ids: MetaCyc RXN-15455
-  (EC 4.1.1): 3,6,8-trimethyl-2-oxo-4-hydroxy-4-carboxy-5-ureidoimidazoline + H+ = S-(+)-3,6,8-trimethylallantoin + CO2
   note: natural substrates
   ids: MetaCyc RXN-15456
- no enzyme assigned: S-(+)-3,6,8-trimethylallantoin + H2O = 1,6,8-trimethylallantoate + H+
   note: natural substrates
   ids: MetaCyc RXN-17331
- no enzyme assigned: 1,6,8-trimethylallantoate + H2O = glyoxylate + N,N'-dimethylurea + N-methylurea
   note: natural substrates
   ids: MetaCyc RXN-17332
Gene names in square brackets are Swiss-Prot proteins with that EC number.